Curated chemical-gene interactions, Comparative Toxicogenomics Database
Organism: Ovis aries

The compound results in decreased activity of protein:
- MPO (PMID 16877224)

Compound: Vitamin A (MeSH D014801)
